RHEA:51928: N-[(2S)-2-amino-2-carboxyethyl]-L-glutamate dehydrogenase

Enzyme classification: EC 1.5.1.51, N-[(2S)-2-amino-2-carboxyethyl]-L-glutamate dehydrogenase
Equation: N-[(2S)-2-amino-2-carboxyethyl]-L-glutamate + NAD(+) + H2O = (S)-2,3-diaminopropanoate + 2-oxoglutarate + NADH + H(+)
Left side:
- N-[(2S)-2-amino-2-carboxyethyl]-L-glutamate [N-[(2S)-2-amino-2-carboxyethyl]-L-glutamate(2−)]: CHEBI:134610; formula C8H12N2O6, charge -2; SMILES N[C@@H](C[NH2+][C@@H](CCC(=O)[O-])C(=O)[O-])C(=O)[O-]
- NAD(+) [NAD(1−)]: CHEBI:57540; formula C21H26N7O14P2, charge -1; SMILES NC(=O)c1ccc[n+]([C@@H]2O[C@H](COP(=O)([O-])OP(=O)([O-])OC[C@H]3O[C@@H](n4cnc5c(N)ncnc54)[C@H](O)[C@@H]3O)[C@@H](O)[C@H]2O)c1
- H2O [water]: CHEBI:15377; formula H2O, charge 0; SMILES O
Right side:
- (S)-2,3-diaminopropanoate [3-amino-L-alanine zwitterion]: CHEBI:57721; formula C3H8N2O2, charge 0; SMILES N[C@@H](C[NH3+])C(=O)[O-]
- 2-oxoglutarate [2-oxoglutarate(2−)]: CHEBI:16810; formula C5H4O5, charge -2; SMILES O=C([O-])CCC(=O)C(=O)[O-]
- NADH [NADH(2−)]: CHEBI:57945; formula C21H27N7O14P2, charge -2; SMILES NC(=O)C1=CN([C@@H]2O[C@H](COP(=O)([O-])OP(=O)([O-])OC[C@H]3O[C@@H](n4cnc5c(N)ncnc54)[C@H](O)[C@@H]3O)[C@@H](O)[C@H]2O)C=CC1
- H(+) [hydron]: CHEBI:15378; formula H, charge 1; SMILES [H+]
Reaction SMILES (left to right): N[C@@H](C[NH2+][C@@H](CCC(=O)[O-])C(=O)[O-])C(=O)[O-].NC(=O)C1=CC=C[N+]([C@@H]2O[C@H](COP(=O)([O-])OP(=O)([O-])OC[C@H]3O[C@@H](N4C=NC5=C4N=CN=C5N)[C@H](O)[C@@H]3O)[C@@H](O)[C@H]2O)=C1.[H]O[H]>>N[C@@H](C[NH3+])C(=O)[O-].O=C([O-])CCC(=O)C(=O)[O-].NC(=O)C1=CN([C@@H]2O[C@H](COP(=O)([O-])OP(=O)([O-])OC[C@H]3O[C@@H](N4C=NC5=C4N=CN=C5N)[C@H](O)[C@@H]3O)[C@@H](O)[C@H]2O)C=CC1.[H+]
Status: approved, chemically balanced.
Cross-references: MetaCyc RXN-18393; KEGG R11655

Enzymes curated in Swiss-Prot (1 proteins, 1 organisms):
- Staphylococcus aureus (strain NCTC 8325 / PS 47): sbnB, N-((2S)-2-amino-2-carboxyethyl)-L-glutamate dehydrogenase (Q2G1N2; physiological direction left-to-right; experimental; PMID:24485762)

Literature: PMID:24485762, PMID:21906287
